# Enterobactin Biosynthesis (SMP0002062, PW002048)

Organism: Escherichia coli
Category: Metabolite Pathway / Metabolic

## Reactions
1. Chorismate <=> isochorismate; catalysed by Isochorismate synthase entC (entC)
2. isochorismate + Water => (2S,3S)-2,3-dihydroxy-2,3-dihydrobenzoate + Pyruvic acid; catalysed by Isochorismatase (entB); EC 6.3.2.14
3. (2S,3S)-2,3-dihydroxy-2,3-dihydrobenzoate + NAD => NADH + 2,3-Dihydroxybenzoic acid + Hydrogen Ion; catalysed by 2,3-dihydro-2,3-dihydroxybenzoate dehydrogenase (entA); EC 1.3.1.28
4. 2,3-Dihydroxybenzoic acid + Hydrogen Ion + Adenosine triphosphate => (2,3-Dihydroxybenzoyl)adenylic acid + diphosphate; catalysed by 2,3-dihydroxybenzoate-AMP ligase (entE); EC 6.3.2.14
5. (2,3-Dihydroxybenzoyl)adenylic acid + a holo-[EntB isochorismatase/aryl-carrier protein] => Hydrogen Ion + Adenosine monophosphate + a 2,3-dihydroxybenzoyl-[EntB isochorismatase/aryl-carrier protein]; catalysed by 2,3-dihydroxybenzoate-AMP ligase (entE)
6. a 2,3-dihydroxybenzoyl-[EntB isochorismatase/aryl-carrier protein] + a seryl-[EntF peptidyl-carrier protein] => Hydrogen Ion + a DHB-seryl-[EntF peptidyl-carrier protein] + a holo-[EntB isochorismatase/aryl-carrier protein]; catalysed by Enterobactin synthase component F (entF); EC 2.7.7.-
7. 3 a DHB-seryl-[EntF peptidyl-carrier protein] => Chymosin preparation, escherichia coli k-12 + 3 a holo-[EntF peptidyl-carrier protein]; catalysed by Enterobactin synthase component F (entF)

## Linked pathways
Chorismate Biosynthesis (SMP0000836) via Chorismate

## Proteins
2,3-dihydro-2,3-dihydroxybenzoate dehydrogenase (entA, P15047); Isochorismatase (entB, P0ADI4); Isochorismate synthase entC (entC, P0AEJ2); Enterobactin synthase component E (entE, P10378); Enterobactin synthase component F (entF, P11454)

## Metabolites
(2,3-Dihydroxybenzoyl)adenylic acid; (2S,3S)-2,3-dihydroxy-2,3-dihydrobenzoate; 2,3-Dihydroxybenzoic acid; Adenosine monophosphate; Adenosine triphosphate; Chorismate; Chymosin preparation, escherichia coli k-12; Hydrogen Ion; NAD; NADH; Pyruvic acid; Water; a 2,3-dihydroxybenzoyl-[EntB isochorismatase/aryl-carrier protein]; a DHB-seryl-[EntF peptidyl-carrier protein]; a holo-[EntB isochorismatase/aryl-carrier protein]; a holo-[EntF peptidyl-carrier protein]; a seryl-[EntF peptidyl-carrier protein]; diphosphate; isochorismate

## Summary
Enterobactin (also known as Enterochelin) is produced by enterobacteria such as Escherichia coli and Salmonella typhimurium. Under iron-deficient condtion, enterobactin can be synthesized and excreted into environment to bind Fe(III). Chorismate is the starting compound for enterobactin biosynthesis, and it can be obtained from chorismate biosynthesis pathway. Isochorismate synthase catalyzes chorismate to form isochorismate, and further breaking down to form (2S,3S)-2,3-dihydroxy-2,3-dihydrobenzoate and pyruvic acid by same synthase enzyme. (2S,3S)-2,3-dihydroxy-2,3-dihydrobenzoate is converted to 2,3-Dihydroxybenzoic acid by 2,3-dihydro-2,3-dihydroxybenzoate dehydrogenase. The later synthesis of enterobactin is catalyzed from 2,3-dihydroxybenzoate and L-serine.

## References
PMID 9214294, PMID 2536681, PMID 8655506, PMID 9795253, PMID 2521621, PMID 2139796, PMID 2521622, PMID 21166461, PMID 2525505, PMID 9278503, PMID 16738553, PMID 1826089, PMID 3040679